Compound: Anthranilate
KEGG compound C00108
Also called: Anthranilic acid; o-Aminobenzoic acid; Vitamin L1; 2-Aminobenzoate

## Properties
- Formula: C7H7NO2
- Exact mass: 137.0477
- Mol weight: 137.14

## Reactions
- Anthranilate + Oxygen + NADH + H+ <=> Catechol + Ammonia + CO2 + NAD+ (R00823, EC 1.14.12.1)
- Anthranilate + Oxygen + NADPH + H+ <=> Catechol + Ammonia + CO2 + NADP+ (R00825, EC 1.14.12.1)
- Anthranilate + Oxygen + NADPH + H+ <=> 2,3-Dihydroxybenzoate + Ammonia + NADP+ (R00980, EC 1.14.13.35)
- ATP + Anthranilate + CoA <=> AMP + Diphosphate + Anthraniloyl-CoA (R00982, EC 6.2.1.32)
- 2,3-Dihydroxyindole + Oxygen <=> Anthranilate + CO2 (R00983, EC 1.13.11.23)
- S-Adenosyl-L-methionine + Anthranilate <=> S-Adenosyl-L-homocysteine + N-Methylanthranilate (R00984, EC 2.1.1.111)
- Chorismate + Ammonia <=> Anthranilate + Pyruvate + H2O (R00985, EC 4.1.3.27)
- Chorismate + L-Glutamine <=> Anthranilate + Pyruvate + L-Glutamate (R00986, EC 4.1.3.27)
- L-Kynurenine + H2O <=> Anthranilate + L-Alanine (R00987, EC 3.7.1.3)
- Formylanthranilate + H2O <=> Formate + Anthranilate (R00988, EC 3.5.1.9)
- Malonyl-CoA + Anthranilate <=> CoA + N-Malonylanthranilate (R00989, EC 2.3.1.113)
- Anthranilate <=> Aniline + CO2 (R00990, EC 4.1.1.24)
- Anthranilate <=> 2-Formaminobenzoylacetate (R00991)
- N-(5-Phospho-D-ribosyl)anthranilate + Diphosphate <=> Anthranilate + 5-Phospho-alpha-D-ribose 1-diphosphate (R01073, EC 2.4.2.18)
- Benzoyl-CoA + Anthranilate <=> CoA + N-Benzoylanthranilate (R02453, EC 2.3.1.144)
- 2-Hydroxy-6-oxo-(2'-aminophenyl)-hexa-2,4-dienoate + H2O <=> 2-Hydroxy-2,4-pentadienoate + Anthranilate (R05365, EC 3.7.1.13)
- o-Hydroxylaminobenzoate + 2 H+ <=> Anthranilate + H2O (R07734, EC 1.4.-.-)
- Anthranilate <=> 4-Hydroxy-2-quinolone (R08473)
- Anthranilate + 1-Pyrroline <=> Peganine (R08477)
- Anthranilate + FADH2 + Oxygen <=> 3-Hydroxyanthranilate + FAD + H2O (R09517, EC 1.14.14.8)
- S-Adenosyl-L-methionine + Anthranilate <=> S-Adenosyl-L-homocysteine + O-Methyl anthranilate (R10451, EC 2.1.1.277)
- 2 ATP + S-Adenosyl-L-methionine + Anthranilate + L-Phenylalanine <=> Cyclopeptine + 2 AMP + 2 Diphosphate + S-Adenosyl-L-homocysteine (R10495, EC 6.3.2.40)
- Anthranilate + N,N-Dimethyl-1,4-phenylenediamine + 2 NAD+ <=> Methyl red + 2 NADH + 2 H+ (R12035, EC 1.7.1.17)
- Anthranilate + L-Tryptophan + L-Alanine + 3 ATP <=> Fumiquinazoline F + 3 AMP + 3 Diphosphate + H2O (R12417, EC 6.3.2.-)

## Pathways
- Tryptophan metabolism (map00380)
- Phenylalanine, tyrosine and tryptophan biosynthesis (map00400)
- Phenazine biosynthesis (map00405)
- Dioxin degradation (map00621)
- Aminobenzoate degradation (map00627)
- Biosynthesis of various alkaloids (map00996)
- Biosynthesis of various other secondary metabolites (map00997)
- Biosynthesis of various antibiotics (map00998)
- Biosynthesis of various plant secondary metabolites (map00999)
- Biosynthesis of plant secondary metabolites (map01060)
- Biosynthesis of phenylpropanoids (map01061)
- Biosynthesis of alkaloids derived from shikimate pathway (map01063)
- Biosynthesis of plant hormones (map01070)
- Metabolic pathways (map01100)
- Biosynthesis of secondary metabolites (map01110)
- Microbial metabolism in diverse environments (map01120)
- Degradation of aromatic compounds (map01220)
- Biosynthesis of amino acids (map01230)
- Benzoic acid family (map07110)

## Modules
- Tryptophan biosynthesis, chorismate => tryptophan (M00023)
- Carbazole degradation, carbazole => 2-oxopent-4-enoate + anthranilate (M00544)
- Anthranilate degradation, anthranilate => catechol (M00637)
- Aurachin biosynthesis, anthranilate => aurachin A (M00848)
- Fumiquinazoline biosynthesis, tryptophan + alanine + anthranilate => fumiquinazoline (M00901)

## Cross-references
- CAS: 118-92-3
- PubChem: 3408
- ChEBI: 16567 30754
- KNApSAcK: C00007382
- PDB-CCD: BE2[PDBj]
- J-GLOBAL: J2.912B
